methyl arachidonylfluorophosphonate
organism not stated, Comparative Toxicogenomics Database, MeSH C104810

Methyl arachidonylfluorophosphonate results in decreased activity of protein:
- DAGLA, DAGLB (PMID 18657971)
